Reaction: 1-20:5(5Z,8Z,11Z,14Z,17Z)-2-lysophosphatidylcholine (MNXM1091654) + (8Z,11Z,14Z,17Z)-eicosatetraenoyl-CoA (MNXM1092947) = Phosphatidylcholine(20:5(5Z,8Z,11Z,14Z,17Z)/20:4(8Z,11Z,14Z,17Z)) (MNXM1093803) + CoA (MNXM727276)
Not balanced or not checked.
Compounds:
- 1-20:5(5Z,8Z,11Z,14Z,17Z)-2-lysophosphatidylcholine (MNXM1091654; biggM:1agpc205)
- (8Z,11Z,14Z,17Z)-eicosatetraenoyl-CoA (MNXM1092947; biggM:eicos8111417coa)
- Phosphatidylcholine(20:5(5Z,8Z,11Z,14Z,17Z)/20:4(8Z,11Z,14Z,17Z)) (MNXM1093803; biggM:pc205n3203n3)
- CoA (MNXM727276; chebi:57287), C21H32N7O16P3S, charge -4, SMILES CC(C)(COP(=O)([O-])OP(=O)([O-])OC[C@H]1O[C@@H](N2C=NC3=C2N=CN=C3N)[C@H](O)[C@@H]1OP(=O)([O-])[O-])[C@@H](O)C(=O)NCCC(=O)NCCS

The same reaction in each source database:
- BiGG: Coenzyme A + Phosphatidylcholine(20:5(5Z,8Z,11Z,14Z,17Z)/20:4(8Z,11Z,14Z,17Z)) = 1-20:5(5Z,8Z,11Z,14Z,17Z)-2-lysophosphatidylcholine + (8Z,11Z,14Z,17Z)-eicosatetraenoyl-CoA

Names: 2-lysophosphatidylcholine O-acyl transferase (20:5(5Z,8Z,11Z,14Z,17Z)/20:4(8Z,11Z,14Z,17Z))

Source identifiers: BiGG LPCAT_EPA_ETA_sn2_c
MetaNetX MNXR159248
